EPHX1: innate immunity interactions
Curated in InnateDB. Organism: Homo sapiens.

- RNF2 (RING1B) physically associates with EPHX1 (physical association). anti bait coimmunoprecipitation, epithelial cell, prostate gland, PMID 24457600